Automatic matches of the figure's words to Homo sapiens gene names (unchecked): AGRP, MC4R, NPY, POMC

Caption: In the conventional model of α-MSH/AgRP signaling at PVN MC4R neurons, AgRP acts as a competitive inhibitor to block α-MSH stimulation of Gαs and as an inverse agonist to block constitutive signaling through this pathway (central orange box). propose that AgRP also acts as an agonist at MC4R to activate Kir7.1, and thereby hyperpolarize the cell independently of α-MSH and the Gαs pathway (left circle). At some sites, α-MSH may act independently of AgRP to stimulate Gαs signaling and also to close Kir7.1 (right circle). In the dorsal motor nucleus of the vagus (DMV), α-MSH activates KATP channels through a Gαs pathway (lower right). (Reprinted by permission from Macmillan Publishers, Ltd. M. Ghamari-Langroudi et al. Nature. http://dx.doi.org/10.1038/nature14051, copyright 2015.)
Paper: Of BK regulation, painful connections, and versatile neuropeptide signaling. Elizabeth M. Adler. J Gen Physiol. 2015 Jun;145(6):457-458. PMC4442787, F3
Pathway figure: Of BK regulation, painful connections, and versatile neuropeptide signaling
